Candidate Homo sapiens genes, from OCR of the figure and alias matching: BCR

Caption: Proposed reaction pathway.
Paper: Palladium-Catalyzed Synthesis of Aldehydes from Aryl Iodides and Formic acid with Propylphosphonic Anhydride as the Activator. Xiao-Feng Wu. Sci Rep. 2018;8:8389. PMC5976648, Figure 2
Pathway figure: Proposed reaction pathway
